Receptor: Rxra+Crabp2
Organism: Mus musculus

Ligands in cell-cell communication lists:
RA (made or released through Aldh1a1+Aldh1a7): listed by CellChatDB v2; RA signalling; non-protein signaling
RA (made or released through Aldh1a2): listed by CellChatDB v2; RA signalling; non-protein signaling
RA (made or released through Aldh1a3): listed by CellChatDB v2; RA signalling; non-protein signaling